Left side:
- L-ornithine [L-ornithinium(1+)]: CHEBI:46911; formula C5H13N2O2, charge 1; SMILES [NH3+]CCC[C@H]([NH3+])C(=O)[O-]
- O2 [dioxygen]: CHEBI:15379; formula O2, charge 0; SMILES O=O
Right side:
- 4-aminobutanamide [4-ammoniobutanamide]: CHEBI:747468; formula C4H11N2O, charge 1
- CO2 [carbon dioxide]: CHEBI:16526; formula CO2, charge 0; SMILES O=C=O
- H2O [water]: CHEBI:15377; formula H2O, charge 0; SMILES O
Status: approved, chemically balanced.

Literature: PMID:24693490, PMID:29511608

These participants make up RHEA:87075: L-ornithine + O2 = 4-aminobutanamide + CO2 + H2O
